Organism: Arabidopsis thaliana
Source: ATRM (Arabidopsis Transcriptional Regulatory Map)

Activated targets (2):
- DD46 (AT1G22015), Galactosyltransferase family protein: PMID 18599653, 16798889
- DME (AT5G04560), HhH-GPD base excision DNA repair family protein: PMID 18599653, 16798889

Regulon: AGL80 regulon
Regulator gene: AT5G48670, AGAMOUS-like 80
